Simplified representation of the Arabidopsis flavonoid biosynthetic pathway
Cell type-specific transcriptional profiling: implications for metabolite profiling. Eric D. Rogers, et al. Plant J. ;70(1):5-17. PMC3315153, Figure 1

Simplified representation of the Arabidopsis flavonoid biosynthetic pathway. (a) Confocal section of a root expressing the nuclear localized cortex-specific marker pCo2::YFPH2B. (b) Schematic of the Arabidopsis flavonoid biosynthetic pathway. Enzymes and AGI numbers for the genes enriched in root cortex cells that have known roles in flavonoid biosynthesis are marked in red font (). Phenylalanine ammonia lyase (PAL), cinnamate 4-hydroylase (C4H), 4-coumarate-CoA ligase (4CL), chalcone synthase (CHS), chalcone isomerase (CHI), flavanone 3-hydroxylase (F3H), flavonoid 3’-hydroxylase (F3’H), flavonol synthase (FLS), leucoanthocyanidin dioxygenase/anthocyanidin synthase (LDOX/ANS), UDP- dependent glycosyltransferases (UGTs), anthocyanin acyltransferase (AAT).

Automatic matches of the figure's words to Homo sapiens gene names (unchecked): LYST
